MNXR105905: Amino Acid-Polyamine-Organocation (APC)

Reaction: L-lysine [side 1] + L-glutamine [side 2] = L-lysine [side 2] + L-glutamine [side 1]
Mass and charge balanced. Transport between compartments.
Compounds:
- L-lysine (MNXM1364268; chebi:32551), C6H15N2O2, charge 1, SMILES [NH3+]CCCC[C@H]([NH3+])C(=O)[O-]
- L-glutamine (MNXM37; chebi:58359), C5H10N2O3, charge 0, SMILES NC(=O)CC[C@H]([NH3+])C(=O)[O-]
EC numbers: 2.A.3.8.15

The same reaction in each source database:
- BiGG r1994 (Amino Acid-Polyamine-Organocation (APC)): L-Lysine [cytosol] + L-Glutamine [extracellular] = L-Glutamine [cytosol] + L-Lysine [extracellular]
- VMH r1994: L-glutamine [cytosol] + L-lysine [extracellular] => L-glutamine [extracellular] + L-lysine [cytosol]
